SRSF11: pathway-derived functional interactions
Reactome functional interaction network. Organism: Homo sapiens.

- SRSF11 acts on [catalysis, same complex, shared input] ACIN1, AQR, BCAS2, BUD13, BUD31, C9ORF78, CACTIN, CASC3, CCAR1, CCDC12, CDC40, CDC5L, CHERP, CRNKL1, CTNNBL1, CWC15, CWC22, CWC25, CWC27, DDX41, DDX42, DDX46, DHX16, DHX35, DHX38, DHX8, DNAJC8, EIF4A3, FAM32A, FAM50A, GPATCH1, GPKOW, HSPA8, ISY1, LENG1, MAGOH, MAGOHB, MFAP1, NKAP, NSRP1, NXF1, NXF2, NXT1, PHF5A, PLRG1, PNN, PPIE, PPIG, PPIL1, PPIL2, PPIL3, PPIL4, PPP1R8, PPWD1, PRCC, PRKRIP1, PRPF18, PRPF19, PRPF38A, PUF60, RBM17, RBM22, RBM5, RBM8A, RBMX2, RNF113A, RNPS1, SAP18, SDE2, SF3A1, SF3A2, SF3A3, SF3B1, SF3B2, SF3B3, SF3B4, SF3B5, SF3B6, SLU7, SMNDC1, SNIP1, SNRPA1, SNRPB2, SNRPN, SNW1, STEEP1, SYF2, TCERG1, U2SURP, UBL5, UPF3B, WBP4, WDR70, XAB2, YJU2, ZMAT2, ZNF830.
- SRSF11 acts on [catalysis, shared input] CWF19L2, GCFC2, TFIP11.
- SRSF11 acts on and is acted on by [catalysis, same complex, shared input] DHX15, PQBP1, SNRPB, SNRPD1, SNRPD2, SNRPD3, SNRPE, SNRPF, SNRPG, WBP11.
- SRSF11 is acted on by [activation, shared input] AAAS, NDC1, NUP107, NUP133, NUP153, NUP155, NUP160, NUP188, NUP205, NUP210, NUP214, NUP35, NUP37, NUP42, NUP43, NUP50, NUP54, NUP58, NUP62, NUP85, NUP88, NUP93, NUP98, POM121, POM121C, RAE1, RANBP2, SEC13, SEH1L, TPR.
- SRSF11 is acted on by [catalysis, same complex, shared input] CLP1, CPSF6, CPSF7, NUDT21, PCF11.
- SRSF11 is functionally linked, without direction, to [same complex, shared input] ALYREF, CHTOP, DDX23, DDX39A, DDX39B, DDX5, DHX9, EFTUD2, GTF2F1, GTF2F2, HTATSF1, IK, LSM2, LSM3, LSM4, LSM5, LSM6, LSM7, LSM8, LUC7L3, MTREX, NCBP1, NCBP2, POLDIP3, POLR2A, POLR2B, POLR2C, POLR2D, POLR2E, POLR2F, POLR2G, POLR2H, POLR2I, POLR2J, POLR2K, POLR2L, PPIH, PRP4K, PRPF3, PRPF31, PRPF4, PRPF40A, PRPF6, PRPF8, RBM25, RBM39, RBM42, RBM7, SARNP, SART1, SF1, SMU1, SNRNP200, SNRNP27, SNRNP40, SNRNP70, SNRPA, SNRPC, SNU13, SRRM1, SRRM2, SRRT, SUGP1, THOC1, THOC2, THOC3, THOC5, THOC6, THOC7, TXNL4A, U2AF1, U2AF1L4, U2AF2, USP39, ZC3H11A.
- SRSF11 is functionally linked, without direction, to [same complex] CD2BP2, CPSF1, CPSF2, CPSF3, CPSF4, CSTF1, CSTF2, CSTF2T, CSTF3, ELAVL1, ELAVL2, FIP1L1, FUS, HNRNPA0, HNRNPA1, HNRNPA2B1, HNRNPA3, HNRNPC, HNRNPD, HNRNPF, HNRNPH1, HNRNPH2, HNRNPK, HNRNPL, HNRNPM, HNRNPR, HNRNPU, HNRNPUL1, PABPN1, PAPOLA, PCBP1, PCBP2, PTBP1, RBMX, SRSF1, SRSF2, SRSF3, SRSF4, SRSF5, SRSF6, SRSF7, SRSF9, SYMPK, WDR33, YBX1.